Network: EML4-ALK fusion kinase to PLCG-ERK signaling pathway
KEGG network element N00025, Homo sapiens
Type: Variant

Definition:
EML4-ALK -> PLCG -> IP3 -> (Ca2+,DAG) -> PKC -> RAF -> MEK -> ERK -> CCND1

Steps:
(1) EML4-ALK (ALK*) activates PLCG (PLCG1, PLCG2).
(2) PLCG leads to IP3 (D-myo-Inositol 1, 4, 5-trisphosphate).
(3) IP3 leads to (Ca2+,DAG) (Calcium cation, Diacylglycerol).
(4) (Ca2+,DAG) activates PKC (PRKCA, PRKCB, PRKCG).
(5) PKC activates RAF (ARAF, BRAF, RAF1).
(6) RAF activates MEK (MAP2K1, MAP2K2).
(7) MEK activates ERK (MAPK1, MAPK3).
(8) ERK activates CCND1.

Variants:
- 238v1 (EML4-ALK)  EML4-ALK fusion
- 238v2 (EML4-ALK)  First generation TKI-resistant ALK1 mutation

Metabolites:
- D-myo-Inositol 1,4,5-trisphosphate (C01245)
- Calcium cation (C00076)
- Diacylglycerol (C00165)

Genes:
- ALK; ALK receptor tyrosine kinase (GeneID 238)
- PLCG1; phospholipase C gamma 1 (GeneID 5335)
- PLCG2; phospholipase C gamma 2 (GeneID 5336)
- PRKCA; protein kinase C alpha (GeneID 5578)
- PRKCB; protein kinase C beta (GeneID 5579)
- PRKCG; protein kinase C gamma (GeneID 5582)
- ARAF; A-Raf proto-oncogene, serine/threonine kinase (GeneID 369)
- BRAF; B-Raf proto-oncogene, serine/threonine kinase (GeneID 673)
- RAF1; Raf-1 proto-oncogene, serine/threonine kinase (GeneID 5894)
- MAP2K1; mitogen-activated protein kinase kinase 1 (GeneID 5604)
- MAP2K2; mitogen-activated protein kinase kinase 2 (GeneID 5605)
- MAPK1; mitogen-activated protein kinase 1 (GeneID 5594)
- MAPK3; mitogen-activated protein kinase 3 (GeneID 5595)
- CCND1; cyclin D1 (GeneID 595)

Network maps:
- Non-small cell lung cancer (nt06266)
- Calcium signaling (cancer) (nt06220)

Pathways:
- Non-small cell lung cancer (hsa05223)

Diseases:
- Non-small cell lung cancer (H00014)

References:
- Raghav KP et al. Role of HGF/MET axis in resistance of lung cancer to contemporary management. Transl Lung Cancer Res 1:179-93 (2012) doi:10.3978/j.issn.2218-6751.2012.09.04
- Roskoski R Jr. Anaplastic lymphoma kinase (ALK): structure, oncogenic activation, and pharmacological inhibition. Pharmacol Res 68:68-94 (2013) doi:10.1016/j.phrs.2012.11.007
